EC 1.1.1.353: versiconal hemiacetal acetate reductase

Other names: VHA reductase
Class: Oxidoreductases (EC 1.-.-.-) > Acting on the CH-OH group of donors (EC 1.1.-.-) > With NAD(+) or NADP(+) as acceptor (EC 1.1.1.-)
Reaction catalysed:
- (2S)-versicolorone + NADP(+) = 1'-hydroxyversicolorone + NADPH + H(+)
- (3S)-versiconol acetate + NADP(+) = (2S,3S)-versiconal hemiacetal acetate + NADPH + H(+)
- (S)-versiconol + NADP(+) = (2S-3S)-versiconal hemiacetal + NADPH + H(+)
Rhea reactions: (2S)-versicolorone + NADP(+) = 1'-hydroxyversicolorone + NADPH + H(+) (RHEA:35691); (3S)-versiconol acetate + NADP(+) = (2S,3S)-versiconal hemiacetal acetate + NADPH + H(+) (RHEA:35695); (S)-versiconol + NADP(+) = (2S-3S)-versiconal hemiacetal + NADPH + H(+) (RHEA:35699)
Comments:
- Isolated from the mold Aspergillus parasiticus.
- Involved in a metabolic grid that leads to aflatoxin biosynthesis.

Swiss-Prot proteins (1 in 1 organisms):
- Aspergillus parasiticus: vrdA (B9WYE6)
